Equation: Co(II)-factor III + AH2 + S-adenosyl-L-methionine = Co-precorrin-4 + A + S-adenosyl-L-homocysteine
Left side:
- Co(II)-factor III [cobalt(II)-factor III(8−)]: CHEBI:73299; formula C43H38CoN4O16, charge -8; SMILES CC1=C2[N+]3=C(C=C4N5C(=CC6=[N+]7C(=Cc8c(CCC(=O)[O-])c(CC(=O)[O-])c1n8[Co-2]573)C(CCC(=O)[O-])=C6CC(=O)[O-])[C@@H](CCC(=O)[O-])[C@]4(C)CC(=O)[O-])[C@@H](CCC(=O)[O-])[C@]2(C)CC(=O)[O-]
- AH2 [hydrogen donor]: CHEBI:17499; formula H2R, charge 0; SMILES [H]*[H]
- S-adenosyl-L-methionine [S-adenosyl-L-methionine zwitterion]: CHEBI:59789; formula C15H23N6O5S, charge 1; SMILES C[S+](CC[C@H]([NH3+])C(=O)[O-])C[C@H]1O[C@@H](n2cnc3c(N)ncnc32)[C@H](O)[C@@H]1O
Right side:
- Co-precorrin-4 [cobalt-precorrin-4(7−)]: CHEBI:60061; formula C44H43CoN4O16, charge -7; SMILES CC1OC(=O)C[C@@]2(C)[C@H](CCC(=O)[O-])C3=CC4=[N+]5C(=Cc6c(CC(=O)[O-])c(CCC(=O)[O-])c7n6[Co-2]56N3C12C1=C(CC(=O)[O-])[C@@](C)(CCC(=O)[O-])C(=[N+]16)C7)[C@@H](CCC(=O)[O-])[C@]4(C)CC(=O)[O-]
- A [hydrogen acceptor]: CHEBI:13193; formula R, charge 0; SMILES *
- S-adenosyl-L-homocysteine [S-adenosyl-L-homocysteine zwitterion]: CHEBI:57856; formula C14H20N6O5S, charge 0; SMILES Nc1ncnc2c1ncn2[C@@H]1O[C@H](CSCC[C@H]([NH3+])C(=O)[O-])[C@@H](O)[C@H]1O
Reaction SMILES (left to right): CC1=C2/[N+]3=C(/C=C4\N5/C(=C\C6=[N+]7/C(=C\C8=C(CCC(=O)[O-])C(CC(=O)[O-])=C1N8[Co-2]573)C(CCC(=O)[O-])=C6CC(=O)[O-])[C@@H](CCC(=O)[O-])[C@]4(C)CC(=O)[O-])[C@@H](CCC(=O)[O-])[C@]2(C)CC(=O)[O-].[H]*[H].C[S+](CC[C@H]([NH3+])C(=O)[O-])C[C@H]1O[C@@H](N2C=NC3=C2N=CN=C3N)[C@H](O)[C@@H]1O>>CC1OC(=O)C[C@@]2(C)[C@H](CCC(=O)[O-])/C3=C/C4=[N+]5C(=CC6=C(CC(=O)[O-])C(CCC(=O)[O-])=C7CC8=[N+]9C(=C(CC(=O)[O-])[C@@]8(C)CCC(=O)[O-])C12N3[Co-2]95N67)[C@@H](CCC(=O)[O-])[C@]4(C)CC(=O)[O-].*.NC1=NC=NC2=C1N=CN2[C@@H]1O[C@H](CSCC[C@H]([NH3+])C(=O)[O-])[C@@H](O)[C@H]1O
Status: approved, chemically balanced.

Enzymes curated in Swiss-Prot (1 proteins, 1 organisms):
- Priestia megaterium (Bacillus megaterium): cbiH60 (O87689; experimental; PMID:23155054)

Literature: PMID:23155054

Enzyme classification: EC 2.1.1.272, cobalt-factor III methyltransferase
Cross-references: MetaCyc RXN-14314
Rhea entry RHEA:36155.
